Relations of Homo sapiens MIR2909 in Comparative Toxicogenomics Database, through Pathway Commons
This database curates links between chemicals and genes. Its gene-to-gene pairs are inferred by rule, often only because both genes are linked to the same chemical, so the cited papers may not show a direct effect.

MIR2909 controls expression of AATF [PMID 23562784]; BCL3 [PMID 23562784]; CCND1 [PMID 23562784]; CYLD [PMID 23562784].
MIR2909 is affected by methylisothiazolinone [PMID 31629900]; sodium arsenite [PMID 23562784].